Possible Homo sapiens genes, matched automatically to the figure's text: CP, RIN3, SHROOM2, YWHAH, BIN1, GAB1, GAB2, TUBA1B, GRB2, CORO1B, YWHAG, GCG, TUBB, CRKL, SCARF2, DOCK2, ACTB, IFIT2, HSP90B1, CALR

Caption: Molecular network of protein degradation, amino acid metabolism, and behavior for NC-treated cells in comparison with TC extract-treated cells. The direct (solid line) and indirect (broken line) interaction of both up-regulated (red) or down-regulated (green) genes associated with nuclear factor-κB (NF-κB) signaling were identified in Jurkat-NF-κB–bla cells. This dataset was analyzed using Ingenuity Pathway Analysis. The node color is indicative of gene expression, and the color intensity is proportional to the gene expression fold change. ERK, extracellular signal-regulated kinase. Color images available online at www.liebertonline.com/jmf
Paper: Proteomic Analysis of Terminalia chebula Extract-Dependent Changes in Human Lymphoblastic T Cell Protein Expression. Nando Dulal Das, et al. J Med Food. 2012 Jul;15(7):651-657. PMC3382265, F1
Pathway figure: Molecular network of protein degradation, amino acid metabolism, and behavior for NC-treated cells in comparison with TC extract-treated cells
